Organism: Rattus norvegicus
Source: CORUM 5.0

Subunits:
1. Grin2b
2. Spta1

Complex: Spta1-Grin2b complex